A KEGG ortholog group

Pathways
  Cytokine-cytokine receptor interaction (map04060)

Functional classification
  KEGG Orthology (KO) > Brite Hierarchies > Protein families: signaling and cellular processes > Cytokine receptors
  KEGG Orthology (KO) > Brite Hierarchies > Protein families: signaling and cellular processes > CD molecules
  Cytokine receptors > Tumor necrosis factor receptors > TNF receptor superfamily
  CD molecules > Proteins

This ortholog is tumor necrosis factor receptor superfamily member 12A.
KEGG ortholog K05149
Symbol: TNFRSF12A, FN14, TWEAKR, CD266

Genes in model organisms
  Homo sapiens (human): TNFRSF12A
  Mus musculus (house mouse): Tnfrsf12a
  Rattus norvegicus (rat): Tnfrsf12a
  Danio rerio (zebrafish): si:rp71-1c10.7

References
  Wiley SR et al. A novel TNF receptor family member binds TWEAK and is implicated in angiogenesis. Immunity 15:837-46 (2001) doi:10.1016/S1074-7613(01)00232-1
